One subsystem of Imam2011_RhodobacterSphaeroides_MetabolicNetwork (BioModels MODEL1106220000), a genome-scale metabolic model of Cereibacter sphaeroides: 12 reactions and 9 genes.

- 3-Methyl-2-oxobutanoicacid + Formaldehyde -> 2-Dehydropantoate in the cytosol. 3-methyl-2-oxobutanoate hydroxymethyltransferase, encoded by RSP_1756.
- (R)-Pantoate + NADP <-> 2-Dehydropantoate + NADPH + H in the cytosol. 2-dehydropantoate 2-reductase, encoded by RSP_1558.
- ATP + (R)-Pantoate + beta-Alanine <-> AMP + Diphosphate + Pantothenate + H in the cytosol. pantoate--beta-alanine ligase, encoded by RSP_1757.
- ATP + Pantothenate <-> ADP + D-4'-Phosphopantothenate + H in the cytosol. pantothenate kinase, encoded by RSP_2533.
- ATP + D-4'-Phosphopantothenate + L-Cysteine <-> AMP + Diphosphate + (R)-4'-Phosphopantothenoyl-L-cysteine + H in the cytosol. bifunctional phosphopantothenoylcysteine decarboxylase/phosphopantothenate synthase, encoded by RSP_0599.
- (R)-4'-Phosphopantothenoyl-L-cysteine + H -> Pantetheine4'-phosphate + CO2 in the cytosol. bifunctional phosphopantothenoylcysteine decarboxylase/phosphopantothenate synthase, encoded by RSP_0599.
- ATP + Pantetheine <-> ADP + Pantetheine4'-phosphate + H in the cytosol. pantothenate kinase, encoded by RSP_2533.
- ATP + Pantetheine4'-phosphate + H <-> Diphosphate + Dephospho-CoA in the cytosol. phosphopantetheine adenylyltransferase, encoded by RSP_2960.
- ATP + Dephospho-CoA -> ADP + CoA + H in the cytosol. dephospho-CoA kinase, encoded by RSP_1235.
- ATP + N-((R)-Pantothenoyl)-L-cysteine -> ADP + (R)-4'-Phosphopantothenoyl-L-cysteine + 2 H in the cytosol. pantothenate kinase, encoded by RSP_2533.
- CoA + Apo-[acyl-carrier-protein] <-> Adenosine3',5'-bisphosphate + Acyl-carrierprotein + H in the cytosol. 4-phosphopantetheinyl transferase, encoded by RSP_1673.
- N-((R)-Pantothenoyl)-L-cysteine -> Pantetheine + CO2 in the cytosol. RXN0534, encoded by ?.

Subsystem: Pantothenate and CoA biosynthesis